Tacrolimus
Rattus norvegicus, Comparative Toxicogenomics Database, MeSH D016559

Tacrolimus results in increased expression of mRNA:
- A2m, Abca1, Adamts1, Adra1d, Angptl6, Areg, Birc3, Btg2, C2, C3, C4b, Capg, Ccl6, Cd44, Cd68, Cdkn1b, Cfi, Ckap4, Cldn4, Cldn7, Clu, Cp, Ctsl, Cxcl10, Cyp27b1, Egr1, Egr2, Fbln1, Fga, Fgb, Fgl2, Gpnmb, Guca2a, Havcr1, Igfbp1, Igfbp5, Klf5, Klf6, Klk1c10, Klk1c9, Lamc2, Lbp, Lcn2, Myc, Ogn, Ppl, Prcp, Ptprz1, Sele, Serpina3n, Serpine1, Slc34a2, Tekt1, Tgm1, Vcan (PMID 21865292)
- Ccl2, Spp1, Tgfb1, Timp1 (PMID 12472797)
- Nox1, Rac1 (PMID 17085464)
- Tgfbr1, Tgfbr2 (PMID 16980036)
- Edn1 (PMID 9517403)
- Ednra (PMID 8587392)
- Ren (PMID 12469222)

Tacrolimus results in decreased expression of mRNA:
- Ace2, Ddit4l, Gc, Gtpbp4, Igfbp1, Kifap3, Kifc1, Pkp4, Prlr, Rgn, Slc12a3, Slc16a1, Slc22a13, Slc25a25, Slco1a1, Tnfrsf11b (PMID 21865292)
- Calb1, Trpm6, Trpv5 (PMID 14978156)
- Ifng, Il4 (PMID 16368244)
- Runx2, Sp7 (PMID 15780950)
- Tgfb1, Timp1 (PMID 11091246)
- Il2 (PMID 12126653)
- Nos3 (PMID 9931093)
- Tnf (PMID 10385251)
- Txn1 (PMID 17085464)
- Vasn (PMID 17028423)

Tacrolimus results in decreased expression of protein:
- Glp1r, Hmox1, Ins1, Sod2 (PMID 24959755)
- Calb1, Trpv5 (PMID 14978156)
- Il4, Tnf (PMID 10685002)
- Bmp7 (PMID 17703430)
- Icam1 (PMID 10385251)
- Ifng (PMID 21515370)
- Il6 (PMID 16549154)
- Jun (PMID 9674596)
- Mpo (PMID 9655420)
- Slc12a3 (PMID 21865292)

Tacrolimus results in increased expression of protein:
- Il6, Tgfb1 (PMID 16549154)
- Tgfbr1, Tgfbr2 (PMID 16980036)
- Cat (PMID 18766458)
- Edn1 (PMID 9931093)
- Fkbp1a (PMID 11041285)
- Hspa8 (PMID 15081597)
- Ren (PMID 7532090)
- Vegfa (PMID 17703430)

Tacrolimus results in increased activity of protein:
- Casp3 (PMID 17166486)
- Dpp4 (PMID 24959755)
- Ednra (PMID 15964565)

Tacrolimus results in decreased activity of protein:
- Mapk8 (PMID 12892836)
- Nos3 (PMID 9931093)
- Ren (PMID 7509514)

Tacrolimus results in decreased expression of:
- Icam1, Itgal (PMID 9794552)

Tacrolimus results in increased secretion of protein:
- Anpep (PMID 7514309)

Tacrolimus results in increased expression of:
- Anxa1 (PMID 20484890)

Tacrolimus affects the activity of protein:
- Drd2 (PMID 15332494)

Tacrolimus results in decreased secretion of protein modified form:
- Gcg (PMID 24959755)

Interactions in context:
- Tacrolimus inhibits the reaction [Ammonium Chloride results in decreased phosphorylation of BAD protein] (PMID 15036616)
- [Tacrolimus co-treated with 3-nitropropionic acid] affects the localization of BAX protein (PMID 15571979)
- [Tacrolimus co-treated with 3-nitropropionic acid] affects the localization of BCL2 protein (PMID 15571979)
- Tacrolimus inhibits the reaction [decamethrin results in increased expression of BDNF exon] (PMID 22079160)
- Tacrolimus promotes the reaction [U 0126 inhibits the reaction [decamethrin results in increased expression of BDNF exon]] (PMID 22079160)
- U 0126 promotes the reaction [Tacrolimus inhibits the reaction [decamethrin results in increased expression of BDNF exon]] (PMID 22079160)
- Ramipril inhibits the reaction [Tacrolimus results in decreased expression of BMP7 protein] (PMID 17703430)
- Valsartan inhibits the reaction [Tacrolimus results in decreased expression of BMP7 protein] (PMID 17703430)
- MK0626 inhibits the reaction [Tacrolimus results in increased activity of CASP3 protein] (PMID 24959755)
- NGF protein inhibits the reaction [Tacrolimus results in increased activity of CASP3 protein] (PMID 17385075)
- Tacrolimus inhibits the reaction [3-nitropropionic acid results in increased activity of CASP3 protein] (PMID 15571979)
- Tacrolimus inhibits the reaction [Hydrogen Peroxide results in increased activity of CASP3 protein] (PMID 12642403)
- Tacrolimus inhibits the reaction [[Lithium co-treated with Pilocarpine] results in increased activity of CASP3 protein] (PMID 20149694)
- Tacrolimus inhibits the reaction [Oxygen deficiency results in increased activity of CASP3 protein] (PMID 12892836)
- pyrrolidine dithiocarbamic acid inhibits the reaction [Tacrolimus results in increased expression of CCL2 mRNA] (PMID 12472797)
- Tacrolimus inhibits the reaction [Paraquat results in increased expression of CCN2 mRNA] (PMID 33000210)
- Tacrolimus inhibits the reaction [Paraquat results in increased secretion of CCN2 protein] (PMID 33000210)
- MK0626 inhibits the reaction [Tacrolimus results in increased activity of DPP4 protein] (PMID 24959755)
- Sulpiride inhibits the reaction [Tacrolimus affects the activity of DRD2 protein] (PMID 15332494)
- MK0626 inhibits the reaction [Tacrolimus results in decreased secretion of GCG protein modified form] (PMID 24959755)
- MK0626 inhibits the reaction [Tacrolimus results in decreased expression of GLP1R protein] (PMID 24959755)
- MK0626 inhibits the reaction [Tacrolimus results in decreased expression of HMOX1 protein] (PMID 24959755)
- Tacrolimus inhibits the reaction [Acrylamide results in decreased expression of HSPA8 protein] (PMID 15081597)
- [Tacrolimus co-treated with TAK 779] results in decreased expression of IFNG protein (PMID 21515370)
- IGF1 protein results in increased susceptibility to Tacrolimus (PMID 12826230)
- [Tacrolimus co-treated with Quinapril] results in decreased expression of IL6 protein (PMID 16549154)
- [Tacrolimus co-treated with Quinapril] results in increased expression of IL6 protein (PMID 16549154)
- [Tacrolimus co-treated with Valsartan] results in decreased expression of IL6 protein (PMID 16549154)
- [Tacrolimus co-treated with Valsartan] results in increased expression of IL6 protein (PMID 16549154)
- MK0626 inhibits the reaction [Tacrolimus results in decreased expression of INS1 protein] (PMID 24959755)
- Tacrolimus inhibits the reaction [Oxygen deficiency results in increased activity of MAPK8 protein] (PMID 12892836)
- Tacrolimus inhibits the reaction [Indomethacin results in increased activity of MPO protein] (PMID 17202747)
- Tacrolimus inhibits the reaction [20-hydroxy-5,8,11,14-eicosatetraenoic acid results in increased localization of NFATC4 protein] (PMID 16055480)
- Tacrolimus inhibits the reaction [Phenylephrine results in increased localization of NFATC4 protein] (PMID 16055480)
- Tacrolimus inhibits the reaction [NGF protein results in increased expression of SERPINE1 mRNA] (PMID 23825664)
- Tacrolimus inhibits the reaction [NGF protein results in increased expression of SERPINE1 protein] (PMID 23825664)
- Tacrolimus inhibits the reaction [[Lithium co-treated with Pilocarpine] results in increased expression of NOS1 protein] (PMID 20149694)
- Tacrolimus inhibits the reaction [Indomethacin results in increased expression of NOS2 mRNA] (PMID 17202747)
- Tacrolimus inhibits the reaction [[Lithium co-treated with Pilocarpine] results in increased expression of NOS2 protein] (PMID 20149694)
- nilvadipine inhibits the reaction [Tacrolimus results in increased expression of REN protein] (PMID 7533848)
- Tacrolimus inhibits the reaction [Mercuric Chloride results in increased expression of SERPINE1 protein] (PMID 14620542)
- Tacrolimus inhibits the reaction [Paraquat results in increased expression of and results in increased secretion of SMAD3 protein] (PMID 33000210)
- Tacrolimus inhibits the reaction [Paraquat results in increased expression of SMAD3 mRNA] (PMID 33000210)
- Tacrolimus promotes the reaction [Paraquat results in increased expression of and results in increased secretion of SMAD7 protein] (PMID 33000210)
- Tacrolimus promotes the reaction [Paraquat results in increased expression of SMAD7 mRNA] (PMID 33000210)
- MK0626 inhibits the reaction [Tacrolimus results in decreased expression of SOD2 protein] (PMID 24959755)
- pyrrolidine dithiocarbamic acid inhibits the reaction [Tacrolimus results in increased expression of TGFB1 mRNA] (PMID 12472797)
- Ramipril inhibits the reaction [Tacrolimus results in increased expression of TGFB1 protein] (PMID 17703430)
- [Tacrolimus co-treated with Quinapril] results in increased expression of TGFB1 protein (PMID 16549154)
- [Tacrolimus co-treated with Valsartan] results in increased expression of TGFB1 protein (PMID 16549154)
- Tacrolimus inhibits the reaction [Mercuric Chloride results in increased expression of TGFB1 protein] (PMID 14620542)
- Tacrolimus inhibits the reaction [Paraquat results in increased expression of and results in increased secretion of TGFB1 protein] (PMID 33000210)
- Tacrolimus inhibits the reaction [Paraquat results in increased expression of TGFB1 mRNA] (PMID 33000210)
- Valsartan inhibits the reaction [Tacrolimus results in increased expression of TGFB1 protein] (PMID 17703430)
- pirfenidone promotes the reaction [Tacrolimus results in decreased expression of TIMP1 mRNA] (PMID 15854665)
- pyrrolidine dithiocarbamic acid inhibits the reaction [Tacrolimus results in increased expression of TIMP1 mRNA] (PMID 12472797)
- Tacrolimus inhibits the reaction [Indomethacin results in increased expression of TNF mRNA] (PMID 17202747)
- Tacrolimus inhibits the reaction [Hydrogen Peroxide results in increased expression of TP53 protein] (PMID 12642403)
- Tacrolimus affects the reaction [resiniferatoxin affects the reaction [[Sodium Chloride co-treated with benzamil] results in increased activity of TRPV1 protein]] (PMID 19553475)

Effects on cell and tissue processes:
- Tacrolimus results in decreased apoptotic DNA fragmentation, in Cerebral Cortex, Astrocytes, Cells, Cultured (PMID 17076660)
- Tacrolimus results in increased apoptotic DNA fragmentation, in Cerebellar Cortex, Neurons, Cells, Cultured (PMID 17166486)
- alsterpaullone inhibits the reaction [Tacrolimus results in increased apoptotic process], in Cerebellar Cortex, Neurons, Cells, Cultured (PMID 17166486)
- alsterpaullone inhibits the reaction [Tacrolimus results in increased apoptotic process], in PC12 Cells (PMID 17385075)
- Cycloheximide inhibits the reaction [Tacrolimus results in increased apoptotic process], in Cerebellar Cortex, Neurons, Cells, Cultured (PMID 17166486)
- IGF1 protein inhibits the reaction [Tacrolimus results in increased apoptotic process], in Cerebellar Cortex, Neurons, Cells, Cultured (PMID 17166486)
- kenpaullone inhibits the reaction [Tacrolimus results in increased apoptotic process], in Cerebellar Cortex, Neurons, Cells, Cultured (PMID 17166486)
- NGF protein inhibits the reaction [Tacrolimus results in increased apoptotic process], in PC12 Cells (PMID 17385075)
- Quercetin inhibits the reaction [Tacrolimus inhibits the reaction [Hydrogen Peroxide results in increased apoptotic process]], in PC12 Cells (PMID 12642403)
- SB 216763 inhibits the reaction [Tacrolimus results in increased apoptotic process], in PC12 Cells (PMID 17385075)
- Tacrolimus inhibits the reaction [3-nitropropionic acid results in increased apoptotic process], in Cerebellar Cortex, Neurons, Cells, Cultured (PMID 15571979)
- Tacrolimus inhibits the reaction [Dexamethasone results in increased apoptotic process], in Insulin-Secreting Cells, Cell Line, Tumor (PMID 18611438)
- Tacrolimus inhibits the reaction [Hydrogen Peroxide results in increased apoptotic process], in PC12 Cells (PMID 12642403)
- Tacrolimus results in decreased apoptotic process, in Neurons, Cells, Cultured (PMID 9674596)
- Tacrolimus results in decreased apoptotic process, in Liver (PMID 12892836)
- Tacrolimus results in decreased apoptotic process, in Cerebral Cortex, Astrocytes (PMID 17076660)
- Tacrolimus results in decreased apoptotic process, in Testis, Spermatozoa (PMID 18766458)
- Tacrolimus results in increased apoptotic process, in Macrophages (PMID 15684001)
- Tacrolimus results in increased apoptotic process, in Cerebellar Cortex, Neurons, Cells, Cultured (PMID 17166486)
- Tacrolimus results in increased apoptotic process, in PC12 Cells (PMID 17385075)
- [Tacrolimus results in increased negative regulation of protein serine/threonine phosphatase activity] which results in decreased calcium-dependent protein serine/threonine phosphatase activity, in Myocytes, Cardiac, Cells, Cultured (PMID 34365571)
- Tacrolimus inhibits the reaction [Neurotoxins results in increased cell death], in Substantia Nigra, Dopaminergic Neurons (PMID 18495090)
- Tacrolimus results in decreased cell differentiation, in Mandibular Condyle, Cartilage, Articular, Chondrocytes (PMID 14702166)
- [Tacrolimus co-treated with TAK 779] results in decreased cell population proliferation, in Lymphocytes (PMID 21515370)
- Tacrolimus inhibits the reaction [Sirolimus inhibits the reaction [NGF protein results in increased cell population proliferation]], in Chromaffin Cells, Cells, Cultured (PMID 10025577)
- Tacrolimus results in decreased cell population proliferation, in Mandibular Condyle, Cartilage, Articular, Chondrocytes (PMID 14702166)
- Tacrolimus results in decreased cell population proliferation, in Osteoblasts, Cell Line, Tumor (PMID 15780950)
- Tacrolimus results in decreased cell population proliferation, in Lymphocytes (PMID 21515370)
- Tacrolimus inhibits the reaction [Paraquat results in decreased cellular metabolic process], in Alveolar Epithelial Cells, Cell Line (PMID 33000210)
- Tacrolimus affects creatinine metabolic process, in Serum (PMID 33516819)
- [Tacrolimus affects creatinine metabolic process] which results in increased abundance of Creatinine, in Serum (PMID 33516819)
- Tacrolimus inhibits the reaction [2,2',3,5',6-pentachlorobiphenyl results in increased dendrite arborization], in Hippocampus, Neurons, Cells, Cultured (PMID 30132043)
- Tacrolimus results in decreased excitatory postsynaptic potential, in CA1 Region, Hippocampal, Neurons (PMID 8907327)
- Tacrolimus results in decreased histamine secretion mediated by immunoglobulin, in Mast Cells (PMID 10685002)
- Tacrolimus results in decreased histamine secretion mediated by immunoglobulin, in Basophils, Cell Line, Tumor (PMID 10685002)
- Tacrolimus results in decreased leukocyte tethering or rolling, in Retinal Vessels (PMID 9660400)
- Tacrolimus inhibits the reaction [Haloperidol results in increased membrane lipid catabolic process], in Brain (PMID 14519411)
- Tacrolimus results in decreased membrane lipid catabolic process, in Testis (PMID 18766458)
- Tacrolimus results in increased negative regulation of cell population proliferation, in Kidney Tubules (PMID 14620542)
- Tacrolimus results in increased negative regulation of macrophage chemotaxis, in Kidney Tubules (PMID 14620542)
- Tacrolimus results in increased negative regulation of mononuclear cell migration, in Kidney Tubules (PMID 14620542)
- Tacrolimus results in increased negative regulation of protein serine/threonine phosphatase activity, in Myocytes, Cardiac, Cells, Cultured (PMID 34365571)
- Tacrolimus results in decreased neutrophil extravasation, in Skin (PMID 9655420)
- MK0626 inhibits the reaction [Tacrolimus results in increased positive regulation of apoptotic process], in Islets of Langerhans (PMID 24959755)
- Tacrolimus results in increased positive regulation of apoptotic process, in Islets of Langerhans (PMID 24959755)
- Exenatide inhibits the reaction [Tacrolimus results in increased positive regulation of cell death], in Islets of Langerhans, Cells, Cultured (PMID 24959755)
- Tacrolimus results in increased positive regulation of cell death, in Islets of Langerhans, Cells, Cultured (PMID 24959755)
- Tacrolimus results in increased regulation of blood pressure, in Mesenteric Arteries (PMID 9931093)
- Tacrolimus affects regulation of mitochondrial membrane potential, in Cerebral Cortex, Astrocytes, Cells, Cultured (PMID 17076660)
- Tacrolimus results in increased response to heat, in PC12 Cells (PMID 12642403)
- Tacrolimus promotes the reaction [Norepinephrine results in increased vasoconstriction], in Renal Artery (PMID 11952876)
- Tacrolimus results in increased vasoconstriction, in Renal Artery (PMID 11952876)
